A biochemical reaction

Equation:
ADP-glucose + D-Glucose 6-phosphate <=> ADP + alpha,alpha'-Trehalose 6-phosphate

Compounds:
* ADP (C00008, C10H15N5O10P2)
* D-Glucose 6-phosphate (C00092, C6H13O9P)
* ADP-glucose (C00498, C16H25N5O15P2)
* alpha,alpha'-Trehalose 6-phosphate (C00689, C12H23O14P)

Substrate-product pairs:
* ADP / ADP-glucose (RC00005)
* D-Glucose 6-phosphate / alpha,alpha'-Trehalose 6-phosphate (RC00049)

The reaction described above: ADP-alpha-D-glucose:D-glucose-6-phosphate 1-alpha-D-glucosyltransferase (configuration-retaining)
KEGG reaction R11783

Enzymes:
* alpha,alpha-trehalose-phosphate synthase (ADP-forming) (EC 2.4.1.347)

Orthologs:
* trehalose 6-phosphate synthase (otsA, K00697): budding yeast TPS1; E. coli otsA

Cross-references:
* RHEA: 53883
